Pathway figure: Duplicitous signaling roles of IL-6
Paper: Pathogenic Inflammation and Its Therapeutic Targeting in Systemic Lupus Erythematosus. Timothy A. Gottschalk, et al. Front Immunol. 2015;6:550. PMC4623412, F3
Automatic matches of the figure's words to Homo sapiens gene names (unchecked): STAT3, JAK1, STAT4, IL6, IL6R, TYK2, JAK3, JAK2, BCR, STAT5A, STAT5B, STAT6, STAT2, STAT1

Caption: Duplicitous signaling roles of IL-6. (A) Classical IL-6 signaling occurs via direct interaction of IL-6 with the membrane-bound IL-6 receptor, which has a limited cellular distribution, and the ubiquitously expressed gp130. gp130 lacks intrinsic kinase activity; IL-6 signals are transduced intracellularly via the recruitment and activation of the JAK/STAT pathway. (B) Cells lacking the IL-6 receptor are not receptive to IL-6 except (C) in the presence of the IL-6/soluble IL-6 receptor complex which interacts with gp130 expressing cells and this is defined as IL-6 trans-signaling. (D) Inhibition of IL-6 trans-signaling can be achieved via the presence of excess soluble gp130Fc fusion protein.
